Type: protein
Organism: Homo sapiens

Curated causal relations that act on it:
- AURKB (Aurora kinase B) stabilizes [this protein] by phosphorylation at Ser27 (VKKKARKsAGAAKRK).
  Evidence (PMID 21511733; Homo sapiens, MCF-7 cell): we showed previously that phosphorylation of S27 in human [this protein] (H1.4S27-P), prevents binding of heterochromatin protein 1 (HP1) family members (officially known as chromobox protein homologs) to the neighboring dimethylated K26. Here, we present the first functional characterization of H1.4S27-P in vivo and in vitro. We show that H1.4S27 phosphorylation is cell-cycle-regulated and its levels peak on metaphase chromosomes. We identify further Aurora B as the kinase phosphorylating H1.4S27.
- CDK9 (Cyclin-dependent kinase 9) down-regulates the activity of [this protein] by phosphorylation at Ser187 (KPKKAPKsPAKAKAV).
  Evidence (PMID 28539972; Homo sapiens): These data provide further evidence that CDK9 phosphorylates H1.4-S187, and that the level of pS187-H1.4 at genes is directly related to the extent of co-enrichment of CDK9. that enrichment of pS187-H1.4 at genes is positively related to their transcription.

Regulated entity: H1-4
Identifier: P10412
Protein name: Histone H1.4